Chorismate biosynthesis in Chlamydia trachomatis serovar D (strain ATCC VR-885 / DSM 19411 / UW-3/Cx)

Class: Metabolic intermediate biosynthesis

Sub-pathway: chorismate from D-erythrose 4-phosphate and phosphoenolpyruvate
Step 2 of 7: 3-dehydroquinate synthase, gene aroB (CT_369), UniProt O84374, EC 4.2.3.4
  7-phospho-2-dehydro-3-deoxy-D-arabino-heptonate = 3-dehydroquinate + phosphate [RHEA:21968]
  Cofactors: NAD(+), Co(2+), Zn(2+)
  Location: Cytoplasm
  Function: Catalyzes the conversion of 3-deoxy-D-arabino-heptulosonate 7-phosphate (DAHP) to dehydroquinate (DHQ).
  Evidence for the pathway: by similarity
Step 3 of 7: Shikimate biosynthesis protein AroDE, gene aroE (CT_370), UniProt O84375, EC 4.2.1.10, 1.1.1.25
  3-dehydroquinate = 3-dehydroshikimate + H2O [RHEA:21096]
  shikimate + NADP(+) = 3-dehydroshikimate + NADPH + H(+) [RHEA:17737]
  Function: Bifunctional enzyme that catalyzes two sequential steps of the aromatic amino acids biosynthetic pathway. In the first reaction, the AroD domain catalyzes the cis-dehydration of 3-dehydroquinate (DHQ) and introduces the first double bond of the aromatic ring to yield 3-dehydroshikimate; in the second reaction, the AroE domain catalyzes the reversible NADPH linked reduction of 3-dehydroshikimate (DHSA) to yield shikimate (SA).
  Evidence for the pathway: by similarity
Step 4 of 7: Shikimate biosynthesis protein AroDE, gene aroE (CT_370), UniProt O84375, EC 4.2.1.10, 1.1.1.25
  3-dehydroquinate = 3-dehydroshikimate + H2O [RHEA:21096]
  shikimate + NADP(+) = 3-dehydroshikimate + NADPH + H(+) [RHEA:17737]
  Function: Bifunctional enzyme that catalyzes two sequential steps of the aromatic amino acids biosynthetic pathway. In the first reaction, the AroD domain catalyzes the cis-dehydration of 3-dehydroquinate (DHQ) and introduces the first double bond of the aromatic ring to yield 3-dehydroshikimate; in the second reaction, the AroE domain catalyzes the reversible NADPH linked reduction of 3-dehydroshikimate (DHSA) to yield shikimate (SA).
  Evidence for the pathway: by similarity
Step 5 of 7: Shikimate kinase, gene aroK (CT_367), UniProt O84372, EC 2.7.1.71
  shikimate + ATP = 3-phosphoshikimate + ADP + H(+) [RHEA:13121]
  Cofactors: Mg(2+)
  Location: Cytoplasm
  Evidence for the pathway: by sequence model
Step 6 of 7: 3-phosphoshikimate 1-carboxyvinyltransferase, gene aroA (CT_366), UniProt O84371, EC 2.5.1.19
  3-phosphoshikimate + phosphoenolpyruvate => 5-O-(1-carboxyvinyl)-3-phosphoshikimate + phosphate [RHEA:21256]
  Location: Cytoplasm
  Evidence for the pathway: by sequence model
Step 7 of 7: Chorismate synthase, gene aroC (CT_368), UniProt O84373, EC 4.2.3.5
  5-O-(1-carboxyvinyl)-3-phosphoshikimate = chorismate + phosphate [RHEA:21020]
  Cofactors: FMNH2
  Evidence for the pathway: by sequence model
